Organism: Arabidopsis thaliana
Source: PlantGSEA

Genes (206):
5PTASE11, ABCA1, ABCA10, ABCB12, ABCC9, ABCG1, ADS1, AGO5, ALC, ARPN, AT1G05450, AT1G11540, AT1G12890, AT1G14460, AT1G28710, AT1G30795, AT1G44970, AT1G52660, AT1G56710, AT1G64340, AT1G65500, AT1G71691, AT1G72110, AT1G72290, AT1G75890,
AT1G78780, AT2G02490, AT2G03290, AT2G03980, AT2G06090, AT2G15780, AT2G17000, AT2G20070, AT2G21655, AT2G24620, AT2G26440, AT2G29995, AT2G30090, AT2G33850, AT2G35250, AT2G35310, AT2G41800, AT2G42930, AT2G46150, AT3G03670, AT3G04540, AT3G09950, AT3G10720, AT3G10780, AT3G11600,
AT3G11990, AT3G12000, AT3G14520, AT3G14530, AT3G17080, AT3G17150, AT3G17225, AT3G22240, AT3G24510, AT3G28560, AT3G28570, AT3G43960, AT3G46080, AT3G46770, AT3G48180, AT3G49270, AT3G53040, AT3G55640, AT3G56610, AT3G59850, AT3G61840, AT4G00910, AT4G00920, AT4G11290, AT4G12870,
AT4G12890, AT4G13261, AT4G15160, AT4G17505, AT4G18540, AT4G21630, AT4G26280, AT4G35720, AT4G36770, AT4G37250, AT5G07740, AT5G11360, AT5G11400, AT5G12060, AT5G17820, AT5G18090, AT5G22460, AT5G22960, AT5G22970, AT5G25970, AT5G26220, AT5G38900, AT5G39090, AT5G44690, AT5G45910,
AT5G47150, AT5G47740, AT5G49180, AT5G53110, AT5G53710, AT5G53720, AT5G54850, AT5G57500, AT5G58400, AT5G60000, AT5G60140, AT5G60380, AT5G62970, AT5G65300, AT5G67340, AXR3, BEE3, BETAG4, BG5, BGLU29, BXL3, CAX3, CES, CESA10, CGA1,
ChiC, CHR34, CHX15, cPT5, cPT6, CXE12, CYP709B1, CYP81F3, CYP86C1, CYP96A2, CYP96A4, DELTA-VPE, DIR6, DOF4.7, DXPS1, EC1.1, EMS1, ENODL12, FAF1, GA20OX2, GA2OX6, GAD4, GLIP7, GPAT1, GRI,
GRP5, GulLO4, IAA1, IQD16, IRT1, KCS1, KCS16, LAC8, LCR26, LOG3, LOX1, LTP2, MEE26, MEE3, MSL4, MSRB9, MYB107, NAC084, OFP4, OPT5, ORP4C, P1R1, PLP4, PMT6, PR5,
PRN, PUM9, PUP2, RHL41, RLP46, ROT3, SAUR15, SBT5.4, scpl41, SCPL43, SCPL9, SHP1, SHP2, SLAH1, SNX2b, STK, STP12, SUP, SVL3, TIM17-1, TOC75-I, TT12, TT16, UBC31, UGT73B1,
UNE9, UTR2, WR3, WSD1, XTH15, ZFP11

Gene list: WELLMER_CPPEL_PI_OLIGONUCLEOTIDE_UP
Up-regulated carpel-expressed genes that were used to enhance the prediction of carpel-specific transcripts by pi in the predictions of array elements of the oligonucleotide array representing floral organ-expressed transcripts are summarized. (Table S12 PubmedID:15100403)
Collection: Literature
